Candidate Homo sapiens genes, from OCR of the figure and alias matching: GRB2, TBP, ELK1

Caption: CREB signaling in the Xenopus laevis whole brain after exposure to 24 h of a predation threat from the larval salamander, Hynobius lichenatus. Changes in the memory and cognition pathways were predicted using the Ingenuity pathway analysis and compared to the controls (not exposed to predation) for the expressed genes in each treatment group. The degree of memory and cognition for Ex6hr (exposed to predation for 6 h), Ex10days (exposed to predation for 10 days), and Ex 5 days-Out (exposed to predation for 5 days, and then 5 days without), are shown in the right-hand side panels.
Paper: Predation threats for a 24-h period activated the extension of axons in the brains of Xenopus tadpoles. Tsukasa Mori, et al. Sci Rep. 2020;10:11737. PMC7367293, F6
Pathway figure: CREB signaling in the Xenopus laevis whole brain after exposure to 24 h of a predation threat from the larval salamander, Hynobius lichenatus
